Acaa1b (3-ketoacyl-CoA thiolase B, peroxisomal, P07871), Rattus norvegicus

Lipid metabolism enzyme curated in SwissLipids (SLP:000001213). Curated reactions: 4.

- 2 acetyl-CoA <= acetoacetyl-CoA + CoA [RHEA:21038]
- hexanoyl-CoA + acetyl-CoA <= 3-oxooctanoyl-CoA + CoA [RHEA:31205]
- tetradecanoyl-CoA + acetyl-CoA <= 3-oxohexadecanoyl-CoA + CoA [RHEA:18163]
- CoA + 3-oxohexadecanedioyl-CoA => acetyl-CoA + tetradecanedioyl-CoA [RHEA:40344]